Relations of Homo sapiens N-gamma-Acetyl-N-2-Formyl-5-Methoxykynurenamine in Recon X, through Pathway Commons
These relations were computed from reaction records, so a cited paper may support only one of the underlying steps.

N-gamma-Acetyl-N-2-Formyl-5-Methoxykynurenamine is produced from N-acetyl-5-methoxykynuramine [PMID 12044950]; formate [PMID 12044950]; melatonin [PMID 4814344, 12044950]; superoxide [PMID 12044950].
N-gamma-Acetyl-N-2-Formyl-5-Methoxykynurenamine is used to produce N-acetyl-5-methoxykynuramine [PMID 12044950]; formate [PMID 12044950]; melatonin [PMID 12044950]; superoxide [PMID 12044950].
N-gamma-Acetyl-N-2-Formyl-5-Methoxykynurenamine reacts with hydrogen peroxide [PMID 12044950].